Myofibril
Organism: Homo sapiens
Source: UniProt location, location

Members (92):
1. ABRA, ACTN1, ACTN2, ADPRHL1, ALDOA, ANK2, ANKRD2, ARHGEF25, ASB2, CALD1, CAPZB, CAVIN4, CEFIP, CMYA5, CSRP3, DCTN4, DES, DNAJB4, DNAJB6, ENO1, FBP2, FBXL22, FBXO22, FERMT2, FHL2, FLNB, FLNC, FRG1, GGPS1, GLRX3, IGFN1, ILK, KCNN1, KCNN2, KCNN3, KCTD6, KLHL40, KLHL41, KY, LDB3, LMOD1, LMOD2, LMOD3, LRRC39, MTM1, MTMR12, MYBPHL, MYH1, MYH13, MYH15
2. MYH2, MYH3, MYH4, MYH6, MYH7, MYH8, MYL2, MYO18B, MYOM1, MYOM2, MYOM3, MYOT, MYOZ2, MYOZ3, MYPN, MYZAP, NBR1, NEB, NEXN, OBSCN, PALLD, PARVA, PARVB, PDLIM1, PDLIM3, PPP3CA, PYROXD1, RTN2, SIMC1, SLMAP, SMN1, SMTNL1, SPTBN1, SQSTM1, STYXL2, SYNE1, SYNE2, SYNPO2, TCAP, TRIM54, TRIM63, UNC45B